SAH_riboswitch regulon
Xanthomonas campestris pv. campestris str. ATCC 33913, RegPrecise 3

Biological process: Methionine metabolism
Effector: S-adenosylhomocysteine
Regulator family: RF01057
Regulog: SAH_riboswitch - Xanthomonadales
Regulator type: RNA regulatory element
Size: 1 genes in 1 operons
Method: comparative genomics reconstruction; positions are relative to the first gene's start codon

Regulated operons:
- ahcY. Element: CCTCGTCGAGGGGCG... at -146 (score 40.8). Genes: ahcY (XCC0752): Adenosylhomocysteinase (EC 3.3.1.1).
